TRG-GLUME (cpd29602) in ModelSEED biochemistry

Formed in:
- S-Adenosyl-L-methionine + TRG-GLU <=> S-Adenosyl-homocysteine + TRG-GLUME (rxn27761, EC 2.1.1.-)
Consumed in:
- H2O + TRG-GLUME <=> Methanol + TRG-GLU (rxn27990, EC 3.1.1.-)